Relations between molecules in a Homo sapiens pathway from PathBank.
Pathway Commons derived these pairs by rule from the database's reactions. Any PMIDs belong to those reactions, and may not test the pair.

- ALOX15 catalyses a step that precedes the step catalysed by GPX1 [PMID 1662607, 2217179, 2318885, 2377602, 2501828, 6816802 and 6 more].
- ALOX5 catalyses a step that precedes the step catalysed by GPX1 [PMID 3006030, 3118366, 3164719, 6816802, 8428933, 10549853 and 3 more]; LTA4H [PMID 1897988, 2995393, 3006030, 3118366, 3164719, 6322165 and 13 more].
- PLA2G4B catalyses a step that precedes the step catalysed by ALOX12, ALOX15, ALOX15B, ALOX5.
- PTGDS catalyses a step that precedes the step catalysed by AKR1C3 [PMID 8093029].
- PTGS1 catalyses a step that precedes the step catalysed by PTGES [PMID 1907252, 10922363, 11847219, 14511332]; PTGIS [PMID 1380156, 1907252, 2120373, 2491846, 4514999, 7947975 and 4 more]; PTGS2 [PMID 1380156, 4514999, 4521806, 4776443, 7947975, 9139685 and 9 more]; TBXAS1 [PMID 945611, 1380156, 1907252, 4514999, 7925341, 7947975 and 4 more].
- PTGS2 catalyses a step that precedes the step catalysed by PTGES [PMID 1907252, 10922363, 11847219, 14511332, 16373578]; PTGIS [PMID 1380156, 1907252, 2120373, 2491846, 4514999, 7947975 and 5 more]; PTGS1 [PMID 1380156, 4514999, 4521806, 4776443, 7947975, 9139685]; TBXAS1 [PMID 945611, 1380156, 4514999, 7925341, 7947975, 9139685 and 4 more].
- 5-HPETE is consumed under control of ALOX5, GPX1.
- Each of Lecithin, PC(14:0/20:4(5Z,8Z,11Z,14Z)), 1-myristoyl-sn-glycero-3-phosphocholine is consumed under control of PLA2G4B.
- 11,12-EET is consumed under control of EPHX2.
- dioxygen is consumed under control of CYP2U1, CYP4A11, CYP4F8.
- prostaglandin E2 is consumed under control of CBR1 [PMID 7005231, 18493841].
- prostaglandin H2 is consumed under control of PRXL2B [PMID 18006499, 20950588]; PTGDS [PMID 20667974]; PTGES [PMID 10922363, 12835322, 18682561]; PTGIS [PMID 15115769, 17641676]; TBXAS1 [PMID 7925341, 11297515, 11465543, 18264100].
- prostaglandin D2 is consumed under control of AKR1C3 [PMID 3862115, 15047184, 19010312, 19997560, 20036328].
- 15(S)-HPETE is consumed under control of CYP2C8; GPX1 [PMID 2501828].
- leukotriene B4 is consumed under control of CYP4F2 [PMID 9539102, 9799565].
- leukotriene A4 is consumed under control of LTA4H [PMID 2995393, 6490615]; LTC4S [PMID 7937884, 8052639].
- arachidonic acid is consumed under control of ALOX12B [PMID 30258081]; ALOX12 [PMID 17027136]; ALOX15B, CYP2E1, CYP2J2, CYP2U1, CYP4F8, PLA2G4B; ALOX15 [PMID 8305483, 23872364]; ALOX5 [PMID 18295198, 18951527, 30258081]; CYP2B6, CYP2C8 [PMID 12675279]; CYP4A11, CYP4F3 [PMID 30259074]; PTGS1 [PMID 9266823, 10718109, 12538810, 12545150, 16141368, 20933508]; PTGS2 [PMID 8621535, 9266823, 10718109, 12538810, 18297109, 21857970 and 1 more].
- glutathione is consumed under control of GPX1 [PMID 10833429, 10919671, 12398934, 12829378, 23152058, 25047527]; LTC4S.
- leukotriene C4 is consumed under control of GGT1 [PMID 6122208, 21447318].
- prostaglandin G2 is consumed under control of PTGS1, PTGS2 [PMID 1380156, 4514999, 7947975, 9139685].
- Each of 11H-14,15-EETA, 15H-11,12-EETA is consumed under control of CYP2C8.
- Each of 14,15-EET, 5,6-EET, 8,9-EET is consumed under control of EPHX2 [PMID 12468260, 15096040].
- 5-HPETE is used to produce 5(S)-HETE, glutathione disulfide, leukotriene A4.
- Each of Lecithin, PC(14:0/20:4(5Z,8Z,11Z,14Z)) is used to produce 1-myristoyl-sn-glycero-3-phosphocholine, arachidonic acid.
- 11,12-EET is used to produce (5Z,8Z,14Z)-11,12-dihydroxyicosatrienoic acid.
- dioxygen is used to produce 20-HETE, water.
- prostaglandin E2 is used to produce prostaglandin F2alpha [PMID 7005231, 18493841]; prostaglandin A2 [PMID 2717650, 5903721].
- prostaglandin I2 is used to produce 6-oxoprostaglandin F1alpha [PMID 15115769].
- prostaglandin H2 is used to produce prostaglandin E2 [PMID 10922363, 12835322, 18682561]; prostaglandin I2 [PMID 15115769, 17641676]; prostaglandin F2alpha [PMID 10622721, 14979715, 16475787, 18006499, 20950588]; prostaglandin D2 [PMID 11672424, 12627223, 20667974]; thromboxane A2 [PMID 7925341, 11465543].
- prostaglandin D2 is used to produce prostaglandin J2 [PMID 11907120]; 11-epi-prostaglandin F2alpha [PMID 3862115, 15047184].
- 12(S)-HPETE is used to produce 12(S)-HETE [PMID 6816802, 8428933, 11115402]; 12-oxo-ETE.
- thromboxane A2 is used to produce thromboxane B2 [PMID 1059088, 11297515].
- 15(S)-HPETE is used to produce 15(S)-HETE [PMID 2501828]; 11H-14,15-EETA, 15H-11,12-EETA, 5,6-Ep-15S-HETE, glutathione disulfide.
- 20-hydroxy-leukotriene B4 is used to produce 20-hydroxy-20-oxoleukotriene B4.
- leukotriene B4 is used to produce 20-hydroxy-leukotriene B4 [PMID 9539102, 9799565]; 12-dehydro-leukotriene B4 [PMID 8394361, 8576264, 9461497].
- leukotriene A4 is used to produce leukotriene B4 [PMID 2995393, 6490615]; leukotriene C4 [PMID 7937884, 8052639].
- arachidonic acid is used to produce 11,12-EET, 12(R)-HPETE, 12(S)-HPETE, 14,15-EET, 15(S)-HPETE, 16(R)-HETE, 19(S)-HETE, 20-HETE, 5,6-EET, 5-HPETE, 8(S)-HPETE, 8,9-EET, 8beta-prostane, Lecithin, PC(14:0/20:4(5Z,8Z,11Z,14Z)), prostaglandin G2, water.
- glutathione is used to produce 15(S)-HETE, 5(S)-HETE, glutathione disulfide, leukotriene C4.
- leukotriene C4 is used to produce L-glutamic acid; leukotriene D4 [PMID 6122208, 21447318].
- prostaglandin J2 is used to produce 13,14-dihydro-Delta(12)-prostaglandin J2 [PMID 11907120].
- prostaglandin C2 is used to produce prostaglandin B2 [PMID 234423, 11301410].
- prostaglandin G2 is used to produce prostaglandin H2 [PMID 1380156, 4514999, 7947975, 9139685].
- prostaglandin A2 is used to produce prostaglandin C2 [PMID 234423, 11301410].
- 13,14-dihydro-Delta(12)-prostaglandin J2 is used to produce 15-deoxy-Delta(12,14)-prostaglandin J2 [PMID 11907120].
- 6-oxoprostaglandin F1alpha is used to produce 6-oxoprostaglandin E1.
- 5(S)-HETE is used to produce 5-oxo-ETE [PMID 1326548].
- thromboxane B2 is used to produce 11-dehydro-thromboxane B2 [PMID 3461463, 3823488, 8200461].
- 8beta-prostane is used to produce 2,3-dinor-8-epi-prostaglandin F1alpha, 2,3-dinor-8-epi-prostaglandin F2alpha.
- 11H-14,15-EETA is used to produce 11,14,15-trihydroxy-(5Z,8Z,12E)-icosatrienoic acid.
- 12(R)-HPETE is used to produce 12(R)-HETE [PMID 6816802, 8428933, 11115402].
- 14,15-EET is used to produce (5Z,8Z,11Z)-14,15-dihydroxyicosatrienoic acid [PMID 12468260, 15096040].
- 15H-11,12-EETA is used to produce 11,12,15-THETA.
- 5,6-EET is used to produce 5,6-DHET [PMID 12468260, 15096040].
- 8(S)-HPETE is used to produce 8(S)-HETE.
- 8,9-EET is used to produce (5Z,11Z,14Z)-8,9-dihydroxyicosatrienoic acid [PMID 12468260, 15096040].
- 5,6-Ep-15S-HETE is used to produce leukotriene A4.
- 1-myristoyl-sn-glycero-3-phosphocholine is used to produce Lecithin, PC(14:0/20:4(5Z,8Z,11Z,14Z)).
- AKR1C3 controls production of 11-epi-prostaglandin F2alpha [PMID 3862115, 15047184].
- ALOX12 controls production of 12(S)-HPETE [PMID 2217179, 2318885, 2377602, 8334154].
- ALOX12B controls production of 12(R)-HPETE [PMID 9618483].
- ALOX15 controls production of 15(S)-HPETE [PMID 1662607, 8334154, 11839751, 17662651, 18570379].
- ALOX15B controls production of 8(S)-HPETE.
- ALOX5 controls production of 5-HPETE; leukotriene A4 [PMID 3006030, 3118366, 3164719].
- CBR1 controls production of prostaglandin F2alpha [PMID 7005231, 18493841].
- CYP2B6 controls production of 11,12-EET [PMID 8651708]; 14,15-EET, 5,6-EET, 8,9-EET [PMID 8631948, 8651708, 8913342, 11451964].
- CYP2C8 controls production of 11,12,15-THETA, 11,14,15-trihydroxy-(5Z,8Z,12E)-icosatrienoic acid, 11H-14,15-EETA, 15H-11,12-EETA, 16(R)-HETE.
- Each of CYP2E1, CYP2J2 controls production of 19(S)-HETE.
- CYP2U1 controls production of 19(S)-HETE, water; 20-HETE [PMID 9618440, 12432928, 14660610, 15258110, 15611369].
- CYP4A11 controls production of water; 20-HETE [PMID 9618440, 12432928, 14660610, 15258110, 15611369, 30259074].
- CYP4F2 controls production of 20-hydroxy-leukotriene B4 [PMID 9539102, 9799565].
- CYP4F3 controls production of 20-HETE [PMID 30259074].
- CYP4F8 controls production of 20-HETE, water.
- EPHX2 controls production of (5Z,11Z,14Z)-8,9-dihydroxyicosatrienoic acid, (5Z,8Z,11Z)-14,15-dihydroxyicosatrienoic acid, (5Z,8Z,14Z)-11,12-dihydroxyicosatrienoic acid, 5,6-DHET [PMID 12468260, 15096040].
- GGT1 controls production of L-glutamic acid; leukotriene D4 [PMID 6122208, 21447318].
- GPX1 controls production of 15(S)-HETE [PMID 2501828]; glutathione disulfide; 5(S)-HETE [PMID 6816802, 8428933, 10549853, 11115402].
- LTA4H controls production of leukotriene B4 [PMID 2827578, 2995393, 6490615, 17371808, 20840853].
- LTC4S controls production of leukotriene C4 [PMID 7937884, 8052639, 10666225].
- PLA2G4B controls production of 1-myristoyl-sn-glycero-3-phosphocholine, Lecithin, PC(14:0/20:4(5Z,8Z,11Z,14Z)), arachidonic acid.
- PRXL2B controls production of prostaglandin F2alpha [PMID 18006499, 20950588].
- PTGDS controls production of prostaglandin D2 [PMID 20667974].
- PTGES controls production of prostaglandin E2 [PMID 10922363, 12835322, 17369862, 18682561, 19428335, 20042640].
- PTGIS controls production of prostaglandin I2 [PMID 15115769, 17641676].
- Each of PTGS1, PTGS2 controls production of prostaglandin H2 [PMID 1380156, 4514999, 7947975, 9139685]; prostaglandin G2 [PMID 4521806, 4776443].
- TBXAS1 controls production of thromboxane A2 [PMID 7925341, 11465543].
- Each of 5-HPETE, 15(S)-HPETE, leukotriene A4 reacts with glutathione.
- dioxygen reacts with arachidonic acid.
- arachidonic acid reacts with 1-myristoyl-sn-glycero-3-phosphocholine.

Genes (29): AKR1C3, ALOX12, ALOX12B, ALOX15, ALOX15B, ALOX5, CBR1, CYP2B6, CYP2C8, CYP2E1, CYP2J2, CYP2U1, CYP4A11, CYP4F2, CYP4F3, CYP4F8, EPHX2, GGT1, GPX1, LTA4H, LTC4S, PLA2G4B, PRXL2B, PTGDS, PTGES, PTGIS, PTGS1, PTGS2, TBXAS1
Small molecules (65): (5Z,11Z,14Z)-8,9-dihydroxyicosatrienoic acid; (5Z,8Z,11Z)-14,15-dihydroxyicosatrienoic acid; (5Z,8Z,14Z)-11,12-dihydroxyicosatrienoic acid; 1-myristoyl-sn-glycero-3-phosphocholine; 11,12,15-THETA; 11,12-EET; 11,14,15-trihydroxy-(5Z,8Z,12E)-icosatrienoic acid; 11-dehydro-thromboxane B2; 11-epi-prostaglandin F2alpha; 11H-14,15-EETA; 12(R)-HETE; 12(R)-HPETE; 12(S)-HETE; 12(S)-HPETE; 12-dehydro-leukotriene B4; 12-oxo-ETE; 13,14-dihydro-Delta(12)-prostaglandin J2; 14,15-EET; 15(S)-HETE; 15(S)-HPETE; 15-deoxy-Delta(12,14)-prostaglandin J2; 15H-11,12-EETA; 16(R)-HETE; 19(S)-HETE; 2,3-dinor-8-epi-prostaglandin F1alpha; 2,3-dinor-8-epi-prostaglandin F2alpha; 20-HETE; 20-hydroxy-20-oxoleukotriene B4; 20-hydroxy-leukotriene B4; 5(S)-HETE; 5,6-DHET; 5,6-EET; 5,6-Ep-15S-HETE; 5-HPETE; 5-oxo-ETE; 6-oxoprostaglandin E1; 6-oxoprostaglandin F1alpha; 8(S)-HETE; 8(S)-HPETE; 8,9-EET; 8beta-prostane; L-glutamic acid; Lecithin; PC(14:0/20:4(5Z,8Z,11Z,14Z)); arachidonic acid; dioxygen; glutathione; glutathione disulfide; leukotriene A4; leukotriene B4; leukotriene C4; leukotriene D4; prostaglandin A2; prostaglandin B2; prostaglandin C2; prostaglandin D2; prostaglandin E2; prostaglandin F2alpha; prostaglandin G2; prostaglandin H2; prostaglandin I2; prostaglandin J2; thromboxane A2; thromboxane B2; water

Pathway: Bromfenac Action Pathway